# AraR regulon

Organism: Oceanobacillus iheyensis HTE831
Source: RegPrecise 3
Regulator type: Transcription factor
Regulation mode: repressor
Size: 5 genes in 2 operons
Method: comparative genomics reconstruction; positions are relative to the first gene's start codon

Regulated operons:
Operon araR
  Sites: ATTATTGTACGTACATTTGT at -203 (score 5.4); ATATATATACGTACAAATTA at -170 (score 5.9); AAATATGTACATACAAGTAT at -63 (score 5.3)
  araR (OB2800): Transcriptional repressor of arabinoside utilization, GntR family
Operon araK-araD-araA-araE
  Sites: TAATTTGTACGTATATATAT at -152 (score 5.9); ACAAATGTACGTACAATAAT at -119 (score 5.4)
  araK (OB2799): Ribulokinase (EC 2.7.1.16)
  araD (OB2798): L-ribulose-5-phosphate 4-epimerase (EC 5.1.3.4)
  araA (OB2797): L-arabinose isomerase (EC 5.3.1.4)
  araE (OB2796): L-arabinose-proton symporter

Biological process: Arabinose utilization
Effector: Arabinose
Regulator family: GntR/Others
Regulator locus tag: OB2800
Regulog: AraR - Bacillales
